FMN regulon
Bifidobacterium breve DSM 20213, RegPrecise 3

Biological process: Riboflavin biosynthesis
Effector: Flavin mononucleotide
Regulator family: RF00050
Regulog: FMN - Bifidobacteriaceae
Regulator type: RNA regulatory element
Size: 2 genes in 1 operons
Method: comparative genomics reconstruction; positions are relative to the first gene's start codon

Regulated operons:
- ribU-ecfAAT. Element: CTGTCAGTTTCAGGG... at -138 (score 88.2). Genes: ribU (BIFBRE_00572): Substrate-specific component RibU of riboflavin ECF transporter; ecfAAT (BIFBRE_00571): Duplicated ATPase component of energizing module of riboflavin ECF transporter / Transmembrane component of energizing module of riboflavin ECF transporter / Transmembrane component of energizing module of riboflavin ECF transporter.
